A pathway curated in 77 organisms.

Members:
- Ethanolamine ammonia-lyase small subunit (EC 4.3.1.7), 75 proteins: ethanolamine = acetaldehyde + NH4(+)
- Bacterial microcompartment shell protein EutS, 6 proteins
- Bacterial microcompartment shell protein EutM, 4 proteins
- Ethanolamine ammonia-lyase large subunit (EC 4.3.1.7), 3 proteins: ethanolamine = acetaldehyde + NH4(+)
- Ethanolamine utilization protein EutJ, 3 proteins
- Bacterial microcompartment shell protein EutL, 3 proteins
- Bacterial microcompartment shell vertex protein EutN, 3 proteins
- Probable acetate kinase EutP (EC 2.7.2.1), 3 proteins: acetate + ATP = acetyl phosphate + ADP
- Acetate kinase EutQ (EC 2.7.2.1), 3 proteins: acetate + ATP = acetyl phosphate + ADP
- Corrinoid adenosyltransferase EutT (EC 2.5.1.154), 3 proteins: 2 cob(II)alamin + reduced [electron-transfer flavoprotein] + 2 ATP + 2 H2O = 2 adenosylcob(III)alamin + oxidized [electron-transfer flavoprotein] + 2 phosphate + 2 diphosphate + 3 H(+); 2 cob(II)inamide + reduced [electron-transfer flavoprotein] + 2 ATP + 2 H2O = 2 adenosylcob(III)inamide + oxidized [electron-transfer flavoprotein] + 2 phosphate + 2 diphosphate + 3 H(+)
- Ethanolamine ammonia-lyase reactivase EutA, 2 proteins
- Phosphate acetyltransferase EutD (EC 2.3.1.8), 2 proteins: acetyl-CoA + phosphate = acetyl phosphate + CoA
- Acetaldehyde dehydrogenase (acetylating) EutE (EC 1.2.1.10), 2 proteins: acetaldehyde + NAD(+) + CoA = acetyl-CoA + NADH + H(+)
- Probable alcohol dehydrogenase EutG (EC 1.1.1.1), 2 proteins: ethanol + NAD(+) = acetaldehyde + NADH + H(+)
- Probable ethanolamine permease EutH, 2 proteins: ethanolamine(in) = ethanolamine(out)
- Bacterial microcompartment shell protein EutK, 2 proteins
- HTH-type DNA-binding transcriptional activator EutR, 2 proteins
- Gamma-glutamylethanolamide synthetase GlnA4 (EC 6.3.1.-), 1 protein: ethanolamine + L-glutamate + ATP = gamma-L-glutamylethanolamide + ADP + phosphate + H(+)

Pathway: ethanolamine degradation (amine and polyamine degradation).
